# 5-carboxyamino-1-(5-phospho-D-ribosyl)imidazole carboxymutase
KEGG reaction R07405

Equation:
5-Carboxyamino-1-(5-phospho-D-ribosyl)imidazole <=> 1-(5-Phospho-D-ribosyl)-5-amino-4-imidazolecarboxylate

Compounds:
  1-(5-Phospho-D-ribosyl)-5-amino-4-imidazolecarboxylate (C04751, C9H14N3O9P)
  5-Carboxyamino-1-(5-phospho-D-ribosyl)imidazole (C15667, C9H14N3O9P)

Substrate-product pairs:
  1-(5-Phospho-D-ribosyl)-5-amino-4-imidazolecarboxylate / 5-Carboxyamino-1-(5-phospho-D-ribosyl)imidazole (RC01947)

Pathways:
  Purine metabolism (map00230)
  Metabolic pathways (map01100)
  Biosynthesis of secondary metabolites (map01110)

Modules:
  De novo purine biosynthesis, PRPP + glutamine => IMP (M00048)

Enzymes:
  5-(carboxyamino)imidazole ribonucleotide mutase (EC 5.4.99.18)

Orthologs:
  5-(carboxyamino)imidazole ribonucleotide mutase (purE, K01588): E. coli purE

Cross-references:
  RHEA: 13196
